asnS to ypoC operon
Bacillus subtilis 168, SubtiWiki

Genes in order:
1. asnS (BSU_22360): asparagyl-tRNA synthetase
2. dnaD (BSU_22350): initiation of chromosome replication
3. nth (BSU_22340): endonuclease III
4. ypoC (BSU_22330): unknown
